Pathway figure: Fibrotic Events in the Progression of Cholestatic Liver Disease
Paper: Fibrotic Events in the Progression of Cholestatic Liver Disease. Hanghang Wu, et al. Cells. 2021 May;10(5):1107. PMC8147992, F2
Possible Homo sapiens genes, matched automatically to the figure's text: SMO, JAG2, GLI1, GLI2, HES1, FZD1, CTNNB1

Caption: Wnt/β-catenin, Notch, and Hedgehog signalling pathways. Wnt/β-catenin signalling is transmitted through the Frizzled (FZD) receptor, thereby stabilizing β-catenin. Phosphorylated β-catenin translocated into the nucleus to regulate the expression of target genes. There is crosstalk between Wnt/β-catenin signalling and Notch/TGF-β signalling. In Notch signalling, binding of Notch ligands to the receptor results in two proteolytic cleavages to release NICD. The released NICD then translocated into the nucleus, activating transcription factors Hes1, JAG1, and JAG2, whilst the Notch signal pathway interacts with Hh and Wnt signalling pathways. In Hedgehog signalling, Hh ligand secreted by Hedgehog secretory cells binds to PTCH or SMO and generates activated Gli that translocated to the nucleus, inducing target gene expression. These main survival pathways and sophisticated interactions between signalling pathways (i.e., TGF-β and MAPKs) constitute a complex regulatory network for the survival and proliferation of BECs.
